MNXR157584: Galactolipid galactosyltransferase(20:5(5Z,8Z,11Z,14Z,17Z)/16:2(9Z,12Z))

Reaction: Digalactosyl-diacylglycerol(20:5(5Z,8Z,11Z,14Z,17Z)/16:2(9Z,12Z)) (MNXM1092846) + 1,2-Diacyl-sn-glycerol (1-(9Z)-octadecenoyl,2-hexadecanoyl, 18:1(9Z)/16:0) (MNXM146745) = 1,2-Diacyl-3-O-galactosyl-sn-glycerol(20:5(5Z,8Z,11Z,14Z,17Z)/16:2(9Z,12Z)) (MNXM1093379) + Monogalactosyldiacylglycerol (1-(9Z)-octadecenoyl,2-hexadecanoyl, 18:1(9Z)/16:0) (MNXM146593)
Not balanced or not checked.

The same reaction in each source database:
- BiGG GGGT_EPA_HDDE_5_h (Galactolipid galactosyltransferase(20:5(5Z,8Z,11Z,14Z,17Z)/16:2(9Z,12Z))): 1,2-Diacyl-sn-glycerol (1-(9Z)-octadecenoyl,2-hexadecanoyl, 18:1(9Z)/16:0) + Digalactosyl-diacylglycerol(20:5(5Z,8Z,11Z,14Z,17Z)/16:2(9Z,12Z)) = Monogalactosyldiacylglycerol (1-(9Z)-octadecenoyl,2-hexadecanoyl, 18:1(9Z)/16:0) + 1,2-Diacyl-3-O-galactosyl-sn-glycerol(20:5(5Z,8Z,11Z,14Z,17Z)/16:2(9Z,12Z))
